Reaction: H2O + Geranyl diphosphate <-> Diphosphate + (-)-endo-Fenchol (SABIO-RK)
Pathways: Biosynthesis of secondary metabolites; Monoterpenoid biosynthesis
KEGG Reaction: R02004